Uronate isomerase (uxaC, b3092, UniProt P0A8G3); also called Glucuronate isomerase, Uronic isomerase

Organism: Escherichia coli K-12 MG1655
EC: 5.3.1.12
General function: Involved in glucuronate isomerase activity
Specific function: D-glucuronate = D-fructuronate

Reactions
D-Galacturonate <=> 5-Keto-D-gluconate (R01983; PMID 21988831)
D-Glucuronic acid => D-Fructuronate (PMID 22102590)
D-Galacturonate => D-tagaturonate (PMID 22102590)
D-Galacturonate <=> D-tagaturonate

Pathways
hexuronide and hexuronate degradation (PW000834); Metabolic pathways (eco01100); Pentose and glucuronate interconversions (ec00040)

Metabolites
5-Keto-D-gluconate; aldehydo-D-galacturonate; aldehydo-D-glucuronate; D-Fructuronate; D-Galacturonate; D-Glucuronic acid; D-Tagaturonate

Gene Ontology
Function: catalytic activity; glucuronate isomerase activity; intramolecular oxidoreductase activity; intramolecular oxidoreductase activity, interconverting aldoses and ketoses; isomerase activity
Process: carbohydrate catabolic process; carbohydrate metabolic process; glucuronate catabolic process; metabolic process; primary metabolic process

References
PMID 9278503, PMID 16738553